Proposed model for EGFR-related signal transduction pathways regulating Snail in Ishikawa (A), Ishikawa ER- (B) and primary human endometrial tumours (C)
Activation of epidermal growth factor receptor results in Snail protein but not mRNA overexpression in endometrial cancer. Susanne Hipp, et al. J Cell Mol Med. 2009 Sep;13(9b):3858-3867. PMC4516533, Figure 5

Proposed model for EGFR-related signal transduction pathways regulating Snail in Ishikawa (A), Ishikawa ER- (B) and primary human endometrial tumours (C). EGF stimulates pathways leading to Snail’s localization into the nucleus as well as pathways involved in reduced degradation of the protein. Snail shuttles into the nucleus after phosphorylation on Ser 246 by an unknown pathway, possibly with involvement of p38 MAPK, AKT, ERK1/2 and/or PAK1. After phosphorylation of GSK-3β on Serin 9 by AKT, GSK-3β is unable to phosphorylate and tag Snail for ubiquitination and proteasomal degradation. Our data clearly demonstrate that cell lines cannot fully reflect the activation status of signalling pathways in primary cancers. In the future, novel cancer treatments should target not only one but several signalling pathways.

Automatic matches of the figure's words to Homo sapiens gene names (unchecked): EGF, EGFR, PAK1, GSK3B
